Pindolol Action Pathway (SMP0000306, PW000374)

Organism: Homo sapiens
Category: Metabolite Pathway / Drug Action

Reactions
1. Transport: 3 Sodium [Extracellular Space] + Calcium [Cytosol] => Calcium [Extracellular Space] + 3 Sodium [Cytosol]; transporter: Sodium/calcium exchanger 1 (SLC8A1)
2. Transport: Potassium [Cytosol] => Potassium [Extracellular Space]; transporter: Potassium channel subfamily K member 1 (KCNK1), ATP-sensitive inward rectifier potassium channel (IKATP) (KCNJ8, ABCC8, KCNJ11, ABCC9), Voltage-gated rapid delayed rectifying potassium channel (IKr) (KCNE2, KCNH2, ALG10B), Inward rectifier potassium channel (IK1) (KCNJ2, KCNJ4), Voltage-gated slow delayed rectifying potassium channel (IK5) (KCNQ1, KCNE1), Voltage-gated ultra rapid delayed rectifying potassium channel (DLG1, KCNA5), Voltage-gated rapidly activating transient outward delayed rectifying potassium channel (IKto) (KCNIP2, KCND3), Acetylcholine-activated potassium channel (IKACh) (KCNJ5, KCNJ3)
3. Transport: Sodium [Extracellular Space] + Potassium [Cytosol] => Sodium [Cytosol] + Potassium [Extracellular Space]; transporter: Potassium/sodium hyperpolarization-activated cyclic nucleotide-gated channel 4 (HCN4)
4. Transport: 3 Sodium [Cytosol] + 2 Potassium [Extracellular Space] => 3 Sodium [Extracellular Space] + 2 Potassium [Cytosol]; transporter: Sodium/potassium ATPase (ATP1B2, ATP1A1, ATP1B1, FXYD2, ATP1A4, ATP1A2, ATP1B3, ATP1A3)
5. Transport: Sodium [Extracellular Space] => Sodium [Cytosol]; transporter: Voltage-gated sodium channel (INa) (SCN5A, SNTB1, SNTB2, SNTA1)
6. Transport: Calcium [Extracellular Space] => Calcium [Cytosol]; transporter: Voltage-gated T-type calcium channel (ICaT) (CACNA1G, CACNA1H), Voltage-depenent L-type calcium channel (CACNA2D2, CACNB1, CACNA1C)
7. Transport: Calcium [Cytosol] => Calcium [sarcoplasmic reticulum]; transporter: Ryanodine receptor 2 (RYR2)
8. Adenosine triphosphate [Cardiomyocyte, Cytosol] + Water [Cardiomyocyte, Cytosol] + Calcium [Cardiomyocyte, Cytosol] => Adenosine diphosphate [Cardiomyocyte, Cytosol] + Phosphate [Cardiomyocyte, Cytosol] + Calcium [Cardiomyocyte, sarcoplasmic reticulum]; catalyst: Sarcoplasmic/endoplasmic reticulum calcium ATPase 2 (ATP2A2) in sarcoplasmic reticulum; EC 3.6.3.8
9. Troponin + Calcium => Calcium_Troponin; in Cytoplasm

Regulation
Activation (+): cAMP-dependent protein kinase catalytic subunit alpha (PRKACA) [Cytosol]; cAMP-dependent protein kinase type I-alpha regulatory subunit (PRKAR1A) [Cytosol]; G-protein signalling cascade; Beta-1 adrenergic receptor (ADRB1) [Cell Membrane]
Activation (+): cAMP-dependent protein kinase catalytic subunit alpha (PRKACA) [Cytosol]; cAMP-dependent protein kinase catalytic subunit alpha activates Voltage-depenent L-type calcium channel; Voltage-depenent L-type calcium channel (CACNA2D2, CACNA1C, CACNB1) [Cell Membrane]
Activation (+): cAMP-dependent protein kinase catalytic subunit alpha (PRKACA) [Cytosol]; cAMP-dependent protein kinase catalytic subunit alpha activates Ryanodine receptor 2; Ryanodine receptor 2 (RYR2) [sarcoplasmic reticulum]
Activation (+): Calcium [Cytosol]; Calcium activates Ryanodine receptor 2; Ryanodine receptor 2 (RYR2) [sarcoplasmic reticulum]
Activation (+): Pindolol Activation of Beta-1 adrenergic receptor; Pindolol; Beta-1 adrenergic receptor (ADRB1)
Activation (+): G-protein signalling cascade; Muscarinic acetylcholine receptor M2 (CHRM2) [Cell Membrane]; Acetylcholine-activated potassium channel (IKACh) (KCNJ5, KCNJ3)
Inhibition (-): Cardiac phospholamban inhibits Sarcoplasmic/endoplasmic reticulum calcium ATPase 2; Sarcoplasmic/endoplasmic reticulum calcium ATPase 2 (ATP2A2); Cardiac phospholamban (PLN) [sarcoplasmic reticulum]
[Calcium:Troponin] activates (+) Tropomyosin (TPM1, TPM2)

Linked pathways
Muscle Contraction via Tropomyosin; Pindolol Activation of Beta-1 adrenergic receptor; G-protein signalling cascade; Cardiac phospholamban inhibits Sarcoplasmic/endoplasmic reticulum calcium ATPase 2; cAMP-dependent protein kinase catalytic subunit alpha activates Voltage-depenent L-type calcium channel; cAMP-dependent protein kinase catalytic subunit alpha activates Ryanodine receptor 2; Calcium activates Ryanodine receptor 2

Proteins
Sodium/potassium-transporting ATPase subunit alpha-3 (ATP1A3, P13637); Ryanodine receptor 2 (RYR2, Q92736); ATP-binding cassette sub-family C member 8 (ABCC8, Q09428); Sodium channel protein type 5 subunit alpha (SCN5A, Q14524); ATPase, (Na+)/K+ transporting, beta 4 polypeptide (B7ZKV8); Sodium/potassium-transporting ATPase subunit gamma (FXYD2, P54710); Beta-1-syntrophin (SNTB1, Q13884); Troponin; ATP-binding cassette sub-family C member 9 (ABCC9, O60706); Sodium/potassium-transporting ATPase subunit beta-3 (ATP1B3, P54709); Potassium voltage-gated channel subfamily A member 5 (KCNA5, P22460); Disks large homolog 1 (DLG1, Q12959); Sarcoplasmic/endoplasmic reticulum calcium ATPase 2 (ATP2A2, P16615); Sodium/calcium exchanger 1 (SLC8A1, P32418); Inward rectifier potassium channel 2 (KCNJ2, P63252); Muscarinic acetylcholine receptor M2 (CHRM2, P08172); cAMP-dependent protein kinase catalytic subunit alpha (PRKACA, P17612); Sodium/potassium-transporting ATPase subunit beta-1 (ATP1B1, P05026); Sodium/potassium-transporting ATPase subunit beta-2 (ATP1B2, P14415); Voltage-dependent L-type calcium channel subunit alpha-1C (CACNA1C, Q13936); Potassium voltage-gated channel subfamily H member 2 (KCNH2, Q12809); Beta-2-syntrophin (SNTB2, Q13425); Alpha-1-syntrophin (SNTA1, Q13424); Potassium voltage-gated channel subfamily KQT member 1 (KCNQ1, P51787); Sodium/potassium-transporting ATPase subunit alpha-4 (ATP1A4, Q13733); Cardiac phospholamban (PLN, P26678); Potassium/sodium hyperpolarization-activated cyclic nucleotide-gated channel 4 (HCN4, Q9Y3Q4); Sodium/potassium-transporting ATPase subunit alpha-1 (ATP1A1, P05023); Voltage-dependent calcium channel subunit alpha-2/delta-2 (CACNA2D2, Q9NY47); Voltage-dependent T-type calcium channel subunit alpha-1G (CACNA1G, O43497); ATP-sensitive inward rectifier potassium channel 11 (KCNJ11, Q14654); Voltage-dependent T-type calcium channel subunit alpha-1H (CACNA1H, O95180); Voltage-dependent L-type calcium channel subunit beta-1 (CACNB1, Q02641); Beta-1 adrenergic receptor (ADRB1, P08588); cAMP-dependent protein kinase type I-alpha regulatory subunit (PRKAR1A, P10644); Potassium voltage-gated channel subfamily E member 1 (KCNE1, P15382); Kv channel-interacting protein 2 (KCNIP2, Q9NS61); Potassium voltage-gated channel subfamily E member 2 (KCNE2, Q9Y6J6); G protein-activated inward rectifier potassium channel 1 (KCNJ3, P48549); G protein-activated inward rectifier potassium channel 4 (KCNJ5, P48544); Inward rectifier potassium channel 4 (KCNJ4, P48050); Potassium voltage-gated channel subfamily D member 3 (KCND3, Q9UK17); Potassium channel subfamily K member 1 (KCNK1, O00180); Sodium/potassium-transporting ATPase subunit alpha-2 (ATP1A2, P50993); ATP-sensitive inward rectifier potassium channel 8 (KCNJ8, Q15842); Putative Dol-P-Glc:Glc(2)Man(9)GlcNAc(2)-PP-Dol alpha-1,2-glucosyltransferase (ALG10B, Q5I7T1); Tropomyosin beta chain (TPM2, P07951); Tropomyosin alpha-1 chain (TPM1, P09493)

Metabolites
Adenosine diphosphate; Adenosine triphosphate; Calcium; Phosphate; Pindolol; Potassium; Sodium; Water

Description
Pindolol (also known as Visken) a beta blocker (non-selective) that block beta-1 adrenergic receptor in heart. Blocking beta-1 adrenergic receptor could prevent the binding of epinephrine and norepinephrine, which could efficiently reduce blood pressure and heart rate. In the juxtaglomerular apparatus, pindolol can also bind to beta-2 receptors to prevent the production and release of renin (also known as angiotensinogenase). Without renin, angiotensin II and aldosterone could not be produced, which ultimately prevent water retention and vasoconstriction.

References
PMID 2825170, PMID 10477438, PMID 15164054, PMID 2430951, PMID 7536695, PMID 14702039, PMID 12953268, PMID 12539047, PMID 15174025